L-leucine biosynthesis in Limnospira platensis (Arthrospira platensis)

Class: Amino-acid biosynthesis

Sub-pathway: L-leucine from 3-methyl-2-oxobutanoate
Step 3 of 4: 3-isopropylmalate dehydrogenase, gene leuB, UniProt Q00412, EC 1.1.1.85
  (2R,3S)-3-isopropylmalate + NAD(+) = 4-methyl-2-oxopentanoate + CO2 + NADH [RHEA:32271]
  Cofactors: Mg(2+), Mn(2+)
  Location: Cytoplasm
